Recon 2: Chondroitin sulfate degradation
Organism: Homo sapiens
44 reactions and 10 genes.

1. chondroitin sulfate A proteoglycan protease, lysosome (endosome)
   H2O + chondroitin sulfate A (GalNAc4S-GlcA) proteoglycan => protein-linked serine residue (glycosaminoglycan attachment site) + chondroitin sulfate A (GalNAc4S-GlcA), free chain  (lysosome)
   Evidence: PMID 8993162
   Note: Note that this reaction occurs in the endosome during endocytosis, but has been compartmentalized as lysosomal. NCD

2. beta-N-acetylhexosaminidase A, lysosomal
   2 H2O + chondroitin sulfate A (GalNAc4S-GlcA), free chain => H+ + N-acetyl-D-galactosamine + sulfate + chondroitin sulfate A (GalNAc4S-GlcA), degradation product 2  (lysosome)
   Genes: (HEXA) or (HEXA and HEXB)
   Evidence: PMID 10336991, 11707436, 12706724, 8993162
   Note: Note that this reaction is specific to beta-N-acetylhexosaminidase A and cannot be catalyzed by beta-N-acetylhexosaminidase B (or presumably beta-N-acetylhexosaminidase S). This is also a lumped reaction, representing the cleavage of GalNAc4S or GalNAc6S and N-acetylgalactosamine 4-sulfatase or 6-sulfatase. NCD

3. beta-glucuronidase, lysosomal, EC 3.2.1.31
   H2O + chondroitin sulfate A (GalNAc4S-GlcA), degradation product 2 => D-glucuronate + chondroitin sulfate A (GalNAc4S-GlcA), degradation product 3  (lysosome)
   Genes: GUSB
   Evidence: PMID 3468507, 3924735, 3987656

4. N-acetylgalactosamine-4-sulfatase, lysosomal, EC 3.1.6.12
   H2O + chondroitin sulfate A (GalNAc4S-GlcA), degradation product 3 <=> H+ + sulfate + chondroitin sulfate A (GalNAc4S-GlcA), degradation product 4  (lysosome)
   Genes: (ARSB) or (ARSB)
   Evidence: PMID 1968043, 2303452

5. beta-N-acetylhexosaminidase, lysosomal, EC 3.2.1.52
   H2O + chondroitin sulfate A (GalNAc4S-GlcA), degradation product 4 => N-acetyl-D-galactosamine + chondroitin sulfate A (GalNAc4S-GlcA), degradation product 5  (lysosome)
   Genes: (HEXA and HEXB) or (HEXA) or (HEXB)
   Evidence: PMID 10336991, 11707436, 12706724, 8993162

6. degradation of proteoglycan linkage region, lysosomal
   4 H2O + chondroitin sulfate A (GalNAc4S-GlcA), degradation product 5 => H+ + sulfate + 2 D-Galactose + D-glucuronate + aldehydo-D-xylose  (lysosome)
   Evidence: PMID 8993162

7. N-acetylgalactosamine-4-sulfatase, lysosomal, EC 3.1.6.12
   H2O + chondroitin sulfate A (GalNAc4S-GlcA), free chain <=> H+ + sulfate + chondroitin sulfate A (GalNAc4S-GlcA), degradation product 1  (lysosome)
   Genes: (ARSB) or (ARSB)
   Evidence: PMID 1968043, 2303452

8. beta-N-acetylhexosaminidase, lysosomal, EC 3.2.1.52
   H2O + chondroitin sulfate A (GalNAc4S-GlcA), degradation product 1 => N-acetyl-D-galactosamine + chondroitin sulfate A (GalNAc4S-GlcA), degradation product 2  (lysosome)
   Genes: (HEXA and HEXB) or (HEXA) or (HEXB)
   Evidence: PMID 10336991, 11707436, 12706724, 8993162

9. N-acetylgalactosamine-4-sulfatase, lysosomal, EC 3.1.6.12
   H2O + chondroitin sulfate B / dermatan sulfate (IdoA2S-GalNAc4S), free chain <=> H+ + sulfate + chondroitin sulfate B / dermatan sulfate (IdoA2S-GalNAc4S), degradation product 1  (lysosome)
   Genes: (ARSB) or (ARSB)
   Evidence: PMID 1968043, 2303452

10. beta-N-acetylhexosaminidase, lysosomal, EC 3.2.1.52
   H2O + chondroitin sulfate B / dermatan sulfate (IdoA2S-GalNAc4S), degradation product 1 => N-acetyl-D-galactosamine + chondroitin sulfate B / dermatan sulfate (IdoA2S-GalNAc4S), degradation product 2  (lysosome)
   Genes: (HEXA) or (HEXA and HEXB) or (HEXB)
   Evidence: PMID 10336991, 11707436, 12706724, 8993162

11. iduronate-2-sulfatase, lysosomal, EC 3.1.6.13
   H2O + chondroitin sulfate B / dermatan sulfate (IdoA2S-GalNAc4S), degradation product 2 => H+ + sulfate + chondroitin sulfate B / dermatan sulfate (IdoA2S-GalNAc4S), degradation product 3  (lysosome)
   Genes: (IDS) or (IDS)
   Evidence: PMID 2122463, 8244397, 8530090, 8993162

12. alpha-L-iduronidase, lysosomal, EC 3.2.1.76
   H2O + chondroitin sulfate B / dermatan sulfate (IdoA2S-GalNAc4S), degradation product 3 => chondroitin sulfate A (GalNAc4S-GlcA), degradation product 3 + L-iduronate  (lysosome)
   Genes: IDUA
   Evidence: PMID 1946389, 2470345

13. N-acetylgalactosamine-4-sulfatase, lysosomal, EC 3.1.6.12
   H2O + chondroitin sulfate E (GalNAc4,6diS-GlcA), free chain <=> H+ + sulfate + chondroitin sulfate E (GalNAc4,6diS-GlcA), degradation product 1  (lysosome)
   Genes: (ARSB) or (ARSB)
   Evidence: PMID 1968043, 2303452

14. N-acetylgalactosamine-6-sulfatase, lysosomal, EC 3.1.6.4
   H2O + chondroitin sulfate E (GalNAc4,6diS-GlcA), degradation product 1 <=> H+ + sulfate + chondroitin sulfate E (GalNAc4,6diS-GlcA), degradation product 2  (lysosome)
   Genes: (CTSA) and (GLB1) and (GALNS) and (NEU1)
   Evidence: PMID 11550799, 1755850, 1794986, 1953646, 2111707, 3143362, 39554, 7213753, 7575473, 8985184, 9020182, 9054950

15. beta-N-acetylhexosaminidase, lysosomal, EC 3.2.1.52
   H2O + chondroitin sulfate E (GalNAc4,6diS-GlcA), degradation product 2 => N-acetyl-D-galactosamine + chondroitin sulfate E (GalNAc4,6diS-GlcA), degradation product 3  (lysosome)
   Genes: (HEXA and HEXB) or (HEXB) or (HEXA)
   Evidence: PMID 10336991, 11707436, 12706724, 8993162

16. beta-glucuronidase, lysosomal, EC 3.2.1.31
   H2O + chondroitin sulfate E (GalNAc4,6diS-GlcA), degradation product 3 => D-glucuronate + chondroitin sulfate E (GalNAc4,6diS-GlcA), degradation product 4  (lysosome)
   Genes: GUSB
   Evidence: PMID 3468507, 3924735, 3987656

17. beta-N-acetylhexosaminidase A, lysosomal
   3 H2O + chondroitin sulfate E (GalNAc4,6diS-GlcA), degradation product 4 => 2 H+ + N-acetyl-D-galactosamine + 2 sulfate + chondroitin sulfate E (GalNAc4,6diS-GlcA), degradation product 7  (lysosome)
   Genes: (HEXA) or (HEXA and HEXB)
   Evidence: PMID 10336991, 11707436, 12706724, 8993162
   Note: Note that this reaction is specific to beta-N-acetylhexosaminidase A and cannot be catalyzed by beta-N-acetylhexosaminidase B (or presumably beta-N-acetylhexosaminidase S). This is also a lumped reaction, representing the cleavage of GalNAc4S or GalNAc6S and N-acetylgalactosamine 4-sulfatase or 6-sulfatase. NCD

18. degradation of proteoglycan linkage region, lysosomal
   5 H2O + chondroitin sulfate E (GalNAc4,6diS-GlcA), degradation product 7 => 2 H+ + 2 sulfate + 2 D-Galactose + D-glucuronate + aldehydo-D-xylose  (lysosome)
   Evidence: PMID 8993162

19. N-acetylgalactosamine-4-sulfatase, lysosomal, EC 3.1.6.12
   H2O + chondroitin sulfate E (GalNAc4,6diS-GlcA), degradation product 4 <=> H+ + sulfate + chondroitin sulfate E (GalNAc4,6diS-GlcA), degradation product 5  (lysosome)
   Genes: (ARSB) or (ARSB)
   Evidence: PMID 1968043, 2303452

20. N-acetylgalactosamine-6-sulfatase, lysosomal, EC 3.1.6.4
   H2O + chondroitin sulfate E (GalNAc4,6diS-GlcA), degradation product 5 <=> H+ + sulfate + chondroitin sulfate E (GalNAc4,6diS-GlcA), degradation product 6  (lysosome)
   Genes: (CTSA) and (GLB1) and (GALNS) and (NEU1)
   Evidence: PMID 11550799, 1755850, 1794986, 1953646, 2111707, 3143362, 39554, 7213753, 7575473, 8985184, 9020182, 9054950

21. beta-N-acetylhexosaminidase, lysosomal, EC 3.2.1.52
   H2O + chondroitin sulfate E (GalNAc4,6diS-GlcA), degradation product 6 => N-acetyl-D-galactosamine + chondroitin sulfate E (GalNAc4,6diS-GlcA), degradation product 7  (lysosome)
   Genes: (HEXA and HEXB) or (HEXB) or (HEXA)
   Evidence: PMID 10336991, 11707436, 12706724, 8993162

22. N-acetylgalactosamine-6-sulfatase, lysosomal, EC 3.1.6.4
   H2O + chondroitin sulfate C (GalNAc6S-GlcA), free chain <=> H+ + sulfate + chondroitin sulfate C (GalNAc6S-GlcA), degradation product 1  (lysosome)
   Genes: (CTSA) and (GLB1) and (GALNS) and (NEU1)
   Evidence: PMID 11550799, 1755850, 1794986, 1953646, 2111707, 3143362, 39554, 7213753, 7575473, 8985184, 9020182, 9054950

23. beta-N-acetylhexosaminidase, lysosomal, EC 3.2.1.52
   H2O + chondroitin sulfate C (GalNAc6S-GlcA), degradation product 1 => N-acetyl-D-galactosamine + chondroitin sulfate C (GalNAc6S-GlcA), degradation product 2  (lysosome)
   Genes: (HEXA) or (HEXA and HEXB) or (HEXB)
   Evidence: PMID 10336991, 11707436, 12706724, 8993162

24. beta-glucuronidase, lysosomal, EC 3.2.1.31
   H2O + chondroitin sulfate C (GalNAc6S-GlcA), degradation product 2 => D-glucuronate + chondroitin sulfate C (GalNAc6S-GlcA), degradation product 3  (lysosome)
   Genes: GUSB
   Evidence: PMID 3468507, 3924735, 3987656

25. beta-N-acetylhexosaminidase A, lysosomal
   2 H2O + chondroitin sulfate C (GalNAc6S-GlcA), degradation product 3 => H+ + N-acetyl-D-galactosamine + sulfate + chondroitin sulfate C (GalNAc6S-GlcA), degradation product 5  (lysosome)
   Genes: (HEXA) or (HEXA and HEXB)
   Evidence: PMID 10336991, 11707436, 12706724, 8993162
   Note: Note that this reaction is specific to beta-N-acetylhexosaminidase A and cannot be catalyzed by beta-N-acetylhexosaminidase B (or presumably beta-N-acetylhexosaminidase S). This is also a lumped reaction, representing the cleavage of GalNAc4S or GalNAc6S and N-acetylgalactosamine 4-sulfatase or 6-sulfatase. NCD

26. degradation of proteoglycan linkage region, lysosomal
   4 H2O + chondroitin sulfate C (GalNAc6S-GlcA), degradation product 5 => H+ + sulfate + 2 D-Galactose + D-glucuronate + aldehydo-D-xylose  (lysosome)
   Evidence: PMID 8993162

27. N-acetylgalactosamine-6-sulfatase, lysosomal, EC 3.1.6.4
   H2O + chondroitin sulfate C (GalNAc6S-GlcA), degradation product 3 <=> H+ + sulfate + chondroitin sulfate C (GalNAc6S-GlcA), degradation product 4  (lysosome)
   Genes: (CTSA) and (GLB1) and (GALNS) and (NEU1)
   Evidence: PMID 11550799, 1755850, 1794986, 1953646, 2111707, 3143362, 39554, 7213753, 7575473, 8985184, 9020182, 9054950

28. beta-N-acetylhexosaminidase, lysosomal, EC 3.2.1.52
   H2O + chondroitin sulfate C (GalNAc6S-GlcA), degradation product 4 => N-acetyl-D-galactosamine + chondroitin sulfate C (GalNAc6S-GlcA), degradation product 5  (lysosome)
   Genes: (HEXA) or (HEXA and HEXB) or (HEXB)
   Evidence: PMID 10336991, 11707436, 12706724, 8993162

29. N-acetylgalactosamine-6-sulfatase, lysosomal, EC 3.1.6.4
   H2O + chondroitin sulfate D (GlcNAc6S-GlcA2S), free chain <=> H+ + sulfate + chondroitin sulfate D (GlcNAc6S-GlcA2S), degradation product 1  (lysosome)
   Genes: (CTSA) and (GLB1) and (GALNS) and (NEU1)
   Evidence: PMID 11550799, 1755850, 1794986, 1953646, 2111707, 3143362, 39554, 7213753, 7575473, 8985184, 9020182, 9054950

30. beta-N-acetylhexosaminidase, lysosomal, EC 3.2.1.52
   H2O + chondroitin sulfate D (GlcNAc6S-GlcA2S), degradation product 1 => N-acetyl-D-galactosamine + chondroitin sulfate D (GlcNAc6S-GlcA2S), degradation product 2  (lysosome)
   Genes: (HEXA and HEXB) or (HEXB) or (HEXA)
   Evidence: PMID 10336991, 11707436, 12706724, 8993162

31. glucuronate-2-sulfatase, lysosomal, EC 3.1.6.18
   H2O + chondroitin sulfate D (GlcNAc6S-GlcA2S), degradation product 2 => H+ + sulfate + chondroitin sulfate D (GlcNAc6S-GlcA2S), degradation product 3  (lysosome)
   Evidence: PMID 2497731, 4019466, 8993162

32. beta-glucuronidase, lysosomal, EC 3.2.1.31
   H2O + chondroitin sulfate D (GlcNAc6S-GlcA2S), degradation product 3 => D-glucuronate + chondroitin sulfate D (GlcNAc6S-GlcA2S), degradation product 4  (lysosome)
   Genes: GUSB
   Evidence: PMID 3468507, 3924735, 3987656

33. beta-N-acetylhexosaminidase A, lysosomal
   2 H2O + chondroitin sulfate D (GlcNAc6S-GlcA2S), degradation product 4 => H+ + N-acetyl-D-galactosamine + sulfate + chondroitin sulfate D (GlcNAc6S-GlcA2S), degradation product 6  (lysosome)
   Genes: (HEXA) or (HEXA and HEXB)
   Evidence: PMID 10336991, 11707436, 12706724, 8993162
   Note: Note that this reaction is specific to beta-N-acetylhexosaminidase A and cannot be catalyzed by beta-N-acetylhexosaminidase B (or presumably beta-N-acetylhexosaminidase S). This is also a lumped reaction, representing the cleavage of GalNAc4S or GalNAc6S and N-acetylgalactosamine 4-sulfatase or 6-sulfatase. NCD

34. glucuronate-2-sulfatase, lysosomal, EC 3.1.6.18
   H2O + chondroitin sulfate D (GlcNAc6S-GlcA2S), degradation product 6 => H+ + sulfate + chondroitin sulfate C (GalNAc6S-GlcA), degradation product 5  (lysosome)
   Evidence: PMID 2497731, 4019466, 8993162

35. N-acetylgalactosamine-6-sulfatase, lysosomal, EC 3.1.6.4
   H2O + chondroitin sulfate D (GlcNAc6S-GlcA2S), degradation product 4 <=> H+ + sulfate + chondroitin sulfate D (GlcNAc6S-GlcA2S), degradation product 5  (lysosome)
   Genes: (CTSA) and (GLB1) and (GALNS) and (NEU1)
   Evidence: PMID 11550799, 1755850, 1794986, 1953646, 2111707, 3143362, 39554, 7213753, 7575473, 8985184, 9020182, 9054950

36. beta-N-acetylhexosaminidase, lysosomal, EC 3.2.1.52
   H2O + chondroitin sulfate D (GlcNAc6S-GlcA2S), degradation product 5 => N-acetyl-D-galactosamine + chondroitin sulfate D (GlcNAc6S-GlcA2S), degradation product 6  (lysosome)
   Genes: (HEXA and HEXB) or (HEXB) or (HEXA)
   Evidence: PMID 10336991, 11707436, 12706724, 8993162

37. chondroitin sulfate B proteoglycan protease, lysosome (endosome)
   H2O + chondroitin sulfate B / dermatan sulfate (IdoA2S-GalNAc4S) proteoglycan => protein-linked serine residue (glycosaminoglycan attachment site) + chondroitin sulfate B / dermatan sulfate (IdoA2S-GalNAc4S), free chain  (lysosome)
   Evidence: PMID 8993162
   Note: Note that this reaction occurs in the endosome during endocytosis, but has been compartmentalized as lysosomal. NCD

38. beta-N-acetylhexosaminidase A, lysosomal
   2 H2O + chondroitin sulfate B / dermatan sulfate (IdoA2S-GalNAc4S), free chain => H+ + N-acetyl-D-galactosamine + sulfate + chondroitin sulfate B / dermatan sulfate (IdoA2S-GalNAc4S), degradation product 2  (lysosome)
   Genes: (HEXA) or (HEXA and HEXB)
   Evidence: PMID 10336991, 11707436, 12706724, 8993162
   Note: Note that this reaction is specific to beta-N-acetylhexosaminidase A and cannot be catalyzed by beta-N-acetylhexosaminidase B (or presumably beta-N-acetylhexosaminidase S). This is also a lumped reaction, representing the cleavage of GalNAc4S or GalNAc6S and N-acetylgalactosamine 4-sulfatase or 6-sulfatase. NCD

39. chondroitin sulfate C proteoglycan protease, lysosome (endosome)
   H2O + chondroitin sulfate C (GalNAc6S-GlcA) proteoglycan => protein-linked serine residue (glycosaminoglycan attachment site) + chondroitin sulfate C (GalNAc6S-GlcA), free chain  (lysosome)
   Evidence: PMID 8993162
   Note: Note that this reaction occurs in the endosome during endocytosis, but has been compartmentalized as lysosomal. NCD

40. beta-N-acetylhexosaminidase A, lysosomal
   2 H2O + chondroitin sulfate C (GalNAc6S-GlcA), free chain => H+ + N-acetyl-D-galactosamine + sulfate + chondroitin sulfate C (GalNAc6S-GlcA), degradation product 2  (lysosome)
   Genes: (HEXA) or (HEXA and HEXB)
   Evidence: PMID 10336991, 11707436, 12706724, 8993162
   Note: Note that this reaction is specific to beta-N-acetylhexosaminidase A and cannot be catalyzed by beta-N-acetylhexosaminidase B (or presumably beta-N-acetylhexosaminidase S). This is also a lumped reaction, representing the cleavage of GalNAc4S or GalNAc6S and N-acetylgalactosamine 4-sulfatase or 6-sulfatase. NCD

41. chondroitin sulfate D proteoglycan protease, lysosome (endosome)
   H2O + chondroitin sulfate D (GlcNAc6S-GlcA2S) proteoglycan => protein-linked serine residue (glycosaminoglycan attachment site) + chondroitin sulfate D (GlcNAc6S-GlcA2S), free chain  (lysosome)
   Evidence: PMID 8993162
   Note: Note that this reaction occurs in the endosome during endocytosis, but has been compartmentalized as lysosomal. NCD

42. beta-N-acetylhexosaminidase A, lysosomal
   2 H2O + chondroitin sulfate D (GlcNAc6S-GlcA2S), free chain => H+ + N-acetyl-D-galactosamine + sulfate + chondroitin sulfate D (GlcNAc6S-GlcA2S), degradation product 2  (lysosome)
   Genes: (HEXA) or (HEXA and HEXB)
   Evidence: PMID 10336991, 11707436, 12706724, 8993162
   Note: Note that this reaction is specific to beta-N-acetylhexosaminidase A and cannot be catalyzed by beta-N-acetylhexosaminidase B (or presumably beta-N-acetylhexosaminidase S). This is also a lumped reaction, representing the cleavage of GalNAc4S or GalNAc6S and N-acetylgalactosamine 4-sulfatase or 6-sulfatase. NCD

43. chondroitin sulfate E proteoglycan protease, lysosome (endosome)
   H2O + chondroitin sulfate E (GalNAc4,6diS-GlcA) proteoglycan => protein-linked serine residue (glycosaminoglycan attachment site) + chondroitin sulfate E (GalNAc4,6diS-GlcA), free chain  (lysosome)
   Evidence: PMID 8993162
   Note: Note that this reaction occurs in the endosome during endocytosis, but has been compartmentalized as lysosomal. NCD

44. beta-N-acetylhexosaminidase A, lysosomal
   3 H2O + chondroitin sulfate E (GalNAc4,6diS-GlcA), free chain => 2 H+ + N-acetyl-D-galactosamine + 2 sulfate + chondroitin sulfate E (GalNAc4,6diS-GlcA), degradation product 3  (lysosome)
   Genes: (HEXA) or (HEXA and HEXB)
   Evidence: PMID 10336991, 11707436, 12706724, 8993162
   Note: Note that this reaction is specific to beta-N-acetylhexosaminidase A and cannot be catalyzed by beta-N-acetylhexosaminidase B (or presumably beta-N-acetylhexosaminidase S). This is also a lumped reaction, representing the cleavage of GalNAc4S or GalNAc6S and N-acetylgalactosamine 4-sulfatase or 6-sulfatase. NCD